Tmco5: innate immunity interactions
Curated in InnateDB. Organism: Mus musculus.

Tal1 interacts with Tmco5 (physical association; Tmco5 dna). chromatin immunoprecipitation assay, hematopoietic progenitor cell, hematopoietic cell line, PMID 19346495